Phospholipid Biosynthesis in Saccharomyces cerevisiae
Subsystem of OptFlux repository model iMH805_775, a genome-scale metabolic model of Saccharomyces cerevisiae. It holds 13 reactions.

- ATP + Choline <-> ADP + Choline phosphate + H+ in the cytoplasm. Choline kinase (EC 2.7.1.32), no gene assigned.
- Choline phosphate + CTP + H+ <-> CDPcholine + Diphosphate in the cytoplasm. choline phosphate cytididyltransferase (EC 2.7.7.15), no gene assigned.
- ATP + Ethanolamine <-> ADP + Ethanolamine phosphate + H+ in the cytoplasm. Ethanolamine kinase (EC 2.7.1.32), no gene assigned. PMID 9506987.
- CTP + Ethanolamine phosphate + H+ <-> CDPethanolamine + Diphosphate in the cytoplasm. phosphoethanolamine cytidyltransferase (EC 2.7.7.14), no gene assigned.
- ATP + Ethanolamine <-> ADP + Ethanolamine phosphate + H+ in the cytoplasm. Ethanolamine kinase (EC 2.7.1.82), no gene assigned. PMID 9506987.
- ATP + 1D-myo-Inositol 1,4,5-trisphosphate <-> ADP + H+ + 1D-myo-Inositol 1,4,5,6-tetrakisphosphate in the nucleus. inositol-1,4,5-triphosphate 6-kinase, nucleus (EC 2.7.1.151), no gene assigned. PMID 11956213.
- ATP + 1D-myo-Inositol 1,4,5,6-tetrakisphosphate <-> ADP + H+ + 1D-myo-Inositol 1,3,4,5,6-pentakisphosphate in the nucleus. inositol-1,4,5,6- tetrakisphosphate 3-kinase, nucleus (EC 2.7.1.151), no gene assigned. PMID 11956213.
- ATP + 1D-myo-Inositol 1,3,4,5,6-pentakisphosphate <-> ADP + H+ + myo-Inositol hexakisphosphate in the nucleus. inositol-1,3,4,5,6-pentakisphosphate 2-kinase, nuclear (EC 2.7.1.158), no gene assigned. PMID 10960485.
- ATP + 1D-myo-Inositol 1,3,4,5-tetrakisphosphate <-> ADP + H+ + 1D-myo-Inositol 1,3,4,5,6-pentakisphosphate in the nucleus. inositol-1,3,4,5-triphosphate 6-kinase, nucleus (EC 2.7.1.151), no gene assigned. PMID 11956213.
- ATP + 1D-myo-Inositol 1,4,5-trisphosphate <-> ADP + H+ + 1D-myo-Inositol 1,3,4,5-tetrakisphosphate in the nucleus. inositol-1,4,5-trisphosphate 3-kinase, nucleus (EC 2.7.1.151), no gene assigned. PMID 11956213.
- D-Glucose 6-phosphate <-> 1D-myo-Inositol 1-phosphate in the cytoplasm. myo-Inositol-1-phosphate synthase (EC 5.5.1.4), no gene assigned.
- H2O + 1D-myo-Inositol 1-phosphate <-> myo-Inositol + Phosphate in the cytoplasm. myo-inositol 1-phosphatase (EC 3.1.3.25), no gene assigned. PMID 10844654.
- H2O + 1D-myo-Inositol 1-phosphate <-> myo-Inositol + Phosphate in the cytoplasm. myo-inositol 1-phosphatase (EC 3.1.3.25), no gene assigned. PMID 10844654.